EC 1.13.11.33: arachidonate 15-lipoxygenase

Other names: 15-lipoxygenase; arachidonate omega(6) lipoxygenase
Class: Oxidoreductases (EC 1.-.-.-) > Acting on single donors with incorporation of molecular oxygen (oxygenases). The oxygen incorporated need not be derived from O2 (EC 1.13.-.-) > With incorporation of two atoms of oxygen (EC 1.13.11.-)
Reaction catalysed:
- (5Z,8Z,11Z,14Z)-eicosatetraenoate + O2 = (15S)-hydroperoxy-(5Z,8Z,11Z,13E)-eicosatetraenoate
Rhea reactions: (5Z,8Z,11Z,14Z)-eicosatetraenoate + O2 = (15S)-hydroperoxy-(5Z,8Z,11Z,13E)-eicosatetraenoate (RHEA:16869)
Comments:
- The product is rapidly converted to the corresponding 15S-hydroxy compound.
Cofactors recorded on its proteins: Fe cation (13)
Pathways recorded on its proteins:
- Lipid metabolism; hydroperoxy eicosatetraenoic acid biosynthesis (12)
- Lipid metabolism; fatty acid metabolism (1)

Swiss-Prot proteins (13 in 8 organisms):
- Bos taurus (Bovine): ALOX15 (P27479)
- Homo sapiens (Human): ALOX12 (P18054), ALOX15 (P16050), ALOX15B (O15296)
- Mus musculus (Mouse): Alox12 (P39655), Alox15 (P39654)
- Oryctolagus cuniculus (Rabbit): ALOX15 (P12530)
- Pongo abelii (Sumatran orangutan) (Pongo pygmaeus abelii): ALOX15 (Q5RBE8)
- Pseudomonas aeruginosa (strain ATCC 15692 / DSM 22644 / CIP 104116 / JCM 14847 / LMG 12228 / 1C / PRS 101 / PAO1): loxA (Q9I4G8)
- Rattus norvegicus (Rat): Alox12 (F1LQ70), Alox15 (Q02759), Alox15b (Q8K4F2)
- Sus scrofa (Pig): ALOX15 (P16469)
